Class: catalytic receptor

Ligands:
Endogenous: IL-18 [IL18] (agonist; human)
Endogenous: IL-37 [IL37] (agonist; human)

Target: Interleukin-18 receptor
Family: Immunoglobulin-like family of IL-1 receptors
Subunits: Interleukin-18 receptor 1|IL-18 receptor accessory protein